EC 3.5.4.7: ADP deaminase

Class: Hydrolases (EC 3.-.-.-) > Acting on carbon-nitrogen bonds, other than peptide bonds (EC 3.5.-.-) > In cyclic amidines (EC 3.5.4.-)
Reaction catalysed:
- ADP + H2O + H(+) = IDP + NH4(+)
Rhea reactions: ADP + H2O + H(+) = IDP + NH4(+) (RHEA:12741)
